two adjacent 2'-deoxycytidines in DNA (cpd31960) in ModelSEED biochemistry

formula C18H22N6O16P3R2, charge -3; SMILES *OP(=O)([O-])OC[C@H]1O[C@@H](n2ccc(N)nc2=O)C[C@@H]1OP(=O)([O-])OC[C@H]1O[C@@H](n2ccc(N)nc2=O)C[C@@H]1OP(=O)([O-])O*

MetaCyc CPD-20735

Formed in:
- hn + a dimer of adjacent 2'-deoxycytidines in DNA <=> two adjacent 2'-deoxycytidines in DNA (rxn41843, EC 4.1.99.3)
- hn + a cytosine-cytosine (6-4) photoproduct in DNA <=> H+ + two adjacent 2'-deoxycytidines in DNA (rxn43113)